N-acetylglucosaminyl-phosphatidylinositol de-N-acetylase (GPI12, YMR281W, UniProt P23797)

Organism: Saccharomyces cerevisiae S288C
EC: 3.5.1.89
Location: Endoplasmic reticulum membrane
General function: Involved in N-acetylglucosaminylphosphatidylinositol de
Specific function: Involved in the second step of GPI biosynthesis. De-N- acetylation of N-acetylglucosaminyl-phosphatidylinositol

Reactions
water + 6-(N-acetyl-alpha-D-glucosaminyl)-1-phosphatidyl-1D-myo-inositol <=> 6-(alpha-D-glucosaminyl)-1-phosphatidyl-1D-myo-inositol + Acetic acid + hydron [endoplasmic reticulum membrane, endoplasmic reticulum] (PMID 10085243, 9169872, 1718609)

Metabolites
Acetic acid; hydron; water

References
PMID 10085243, PMID 1718609, PMID 9169872